Organism: Staphylococcus carnosus (strain TM300)

Member: Acyl carrier protein, gene acpP (Sca_0855), UniProt B9DPJ1
  Location: Cytoplasm
  Function: Carrier of the growing fatty acid chain in fatty acid biosynthesis.
  Evidence for the pathway: by sequence model

Pathway: fatty acid biosynthesis (lipid metabolism) in Staphylococcus carnosus (strain TM300).
